EC 1.11.1.29: mycoredoxin-dependent peroxiredoxin (BRENDA)
Synonyms: AhpE, alkyl hydroperoxide reductase E, alkyl hydroxyperoxide reductase E, mycothiol/mycoredoxin-1-dependent peroxidase, peroxiredoxin AhpE, Rv2238c

Protein:
- Mycobacterium tuberculosis [Kumar 2017, Semelak 2020]
- ahpE (P9WIE3); Mycobacterium tuberculosis, Mycobacterium tuberculosis ATCC 25618, Mycobacterium tuberculosis H37Rv [Hugo 2014, Pedre 2016, Kumar 2016, de Oliveira 2021]

Natural substrates and products:
- hydrogen sulfide + ROOH -> ?; Mycobacterium tuberculosis [Semelak 2020]
- mycoredoxin + ROOH -> mycoredoxin disulfide + H2O + ROH (Mycobacteria employ a versatile machinery of the mycothiol-dependent system, containing the proteins mycothiol disulfide reductase, the oxido-reductase Mycoredoxin-1 and the alkyl-hydroperoxide subunit E (AhpE). The mycothiol-dependent protein ensemble regulates the balance of oxidized-reduced mycothiol, to ensure a reductive intracellular environment for optimal functioning of its proteins even upon exposure to oxidative stress. The epitopes of MtMrx-1 and MtAhpE interaction are described); Mycobacterium tuberculosis [Kumar 2017]
- mycoredoxin-1 + ROOH -> mycoredoxin-1 disulfide + H2O + ROH; Mycobacterium tuberculosis, Mycobacterium tuberculosis H37Rv [de Oliveira 2021, Semelak 2020]
- mycoredoxin-1 + ROOH -> mycoredoxin-1 disulfide + H2O + ROH (mycoredoxin-1 (MtMrx1) acts in combination with mycothiol and mycothiol disulfide reductase, is a biologically relevant reducing system for MtAhpE); Mycobacterium tuberculosis, Mycobacterium tuberculosis ATCC 25618 [Hugo 2014]
- mycothiol + ROOH -> ?; Mycobacterium tuberculosis [Semelak 2020]
- mycothiol + ROOH -> mycothiol disulfide + H2O + ROH; Mycobacterium tuberculosis, Mycobacterium tuberculosis H37Rv [de Oliveira 2021]

Substrates and products:
- mycoredoxin + H2O2 -> mycoredoxin disulfide + 2 H2O; Mycobacterium tuberculosis, Mycobacterium tuberculosis ATCC 25618 [Kumar 2016]
- mycoredoxin + H2O2 -> mycoredoxin disulfide + H2O; Mycobacterium tuberculosis, Mycobacterium tuberculosis ATCC 25618 [Pedre 2016]
- mycoredoxin-1 + 3-chloroperoxybenzoic acid -> ?; Mycobacterium tuberculosis, Mycobacterium tuberculosis H37Rv [de Oliveira 2021]
- mycoredoxin-1 + arachidonic acid hydroperoxide -> ?; Mycobacterium tuberculosis, Mycobacterium tuberculosis H37Rv [de Oliveira 2021]
- mycoredoxin-1 + CHP -> ?; Mycobacterium tuberculosis, Mycobacterium tuberculosis H37Rv [de Oliveira 2021]
- mycoredoxin-1 + H2O2 -> ?; Mycobacterium tuberculosis [de Oliveira 2021]
- mycoredoxin-1 + H2O2 -> mycoredoxin-1 disulfide + 2 H2O (mycoredoxin-1 (MtMrx1), a glutaredoxin-like, mycothiol-dependent oxidoreductase, directly reduces the oxidized form of the enzyme (MtAhpE), through a protein mixed disulfide with the N-terminal cysteine of MtMrx1 and the sulfenic acid derivative of the peroxidatic cysteine of MtAhpE. This disulfide is then reduced by the C-terminal cysteine in MtMrx1. Accordingly, MtAhpE catalyzes the oxidation of wild-type MtMrx1 by hydrogen peroxide but not of MtMrx1 lacking the C-terminal cysteine, confirming a dithiolic mechanism); Mycobacterium tuberculosis, Mycobacterium tuberculosis ATCC 25618 [Hugo 2014]
- mycoredoxin-1 + linoleic acid hydroperoxide -> ?; Mycobacterium tuberculosis [de Oliveira 2021]
- mycoredoxin-1 + peroxymonocarbonate -> ?; Mycobacterium tuberculosis [de Oliveira 2021]
- mycoredoxin-1 + peroxynitrite -> ?; Mycobacterium tuberculosis [de Oliveira 2021]
- mycoredoxin-1 + tert-butyl hydroperoxide -> ?; Mycobacterium tuberculosis [de Oliveira 2021]

Function:
- drug target (the essential residue of oxido-reductase Mycoredoxin-1 (MtMrx-1) identified in the interaction with mycothiol disulfide reductase (MtMtr) and MtAhpE form a platform for structure-guided drug design against the versatile enzyme machinery of the mycothiol-dependent system inside Mycobacterium tuberculosis); Mycobacterium tuberculosis [Kumar 2017]
- physiological function (Mycobacteria employ a versatile machinery of the mycothiol-dependent system, containing the proteins mycothiol disulfide reductase, the oxido-reductase Mycoredoxin-1 (Mrx-1) and the alkyl-hydroperoxide subunit E (AhpE). The mycothiol-dependent protein ensemble regulates the balance of oxidized-reduced mycothiol, to ensure a reductive intracellular environment for optimal functioning of its proteins even upon exposure to oxidative stress); Mycobacterium tuberculosis [Kumar 2017]

Localisation:
- membrane; Mycobacterium tuberculosis [Hugo 2014]

Variants:
- F37H (mutant shows no apparent impairment in H2O2 reduction); Mycobacterium tuberculosis [Kumar 2016]
- F37H (no apparent impairment in H2O2 reduction); Mycobacterium tuberculosis [Pedre 2016]
- R116A (impairment in H2O2 reduction); Mycobacterium tuberculosis [Pedre 2016]
- R116A (mutant enzyme shows impairment in H2O2 reduction); Mycobacterium tuberculosis [Kumar 2016]
- T42V (impairment in H2O2 reduction); Mycobacterium tuberculosis [Pedre 2016]
- T42V (mutant enzyme shows impairment in H2O2 reduction); Mycobacterium tuberculosis [Kumar 2016]

Subunits:
- homodimer; Mycobacterium tuberculosis [de Oliveira 2021, Semelak 2020]

Crystal structure:
- X-ray crystal structures of the MtAhpE mutants R116A and F37H at high resolution (1.74 A for R116A and 1.38 A for F37H). It is not possible to obtain the crystal structure of the T42V variant; Mycobacterium tuberculosis [Pedre 2016]

Cloning:
- expression in Escherichia coli BL21 (DE3) as a recombinant His-tagged protein; Mycobacterium tuberculosis [Hugo 2014]

Names used:
- AhpE; Mycobacterium tuberculosis [Kumar 2017, Pedre 2016, Kumar 2016, de Oliveira 2021, Semelak 2020]
- alkyl hydroperoxide reductase E; Mycobacterium tuberculosis [Pedre 2016, Kumar 2016, de Oliveira 2021, Semelak 2020]
- alkyl hydroxyperoxide reductase E; Mycobacterium tuberculosis [Hugo 2014]
- mycothiol/mycoredoxin-1-dependent peroxidase; Mycobacterium tuberculosis [Hugo 2014]
- peroxiredoxin AhpE; Mycobacterium tuberculosis [Hugo 2014]
- Rv2238c; Mycobacterium tuberculosis [Hugo 2014]

References:
[Kumar 2017] Kumar, A.; Nartey, W.; Shin, J.; Manimekalai, M.S.S.; Grueber, G. Structural and mechanistic insights into mycothiol disulphide reductase and the mycoredoxin-1-alkylhydroperoxide reductase E assembly of Mycobacterium tuberculosis (2017), Biochim. Biophys. Acta, 1861, 2354-2366 .
[Hugo 2014] Hugo, M.; Van Laer, K.; Reyes, A.; Vertommen, D.; Messens, J.; Radi, R.; Trujillo, M. Mycothiol/mycoredoxin 1-dependent reduction of the peroxiredoxin AhpE from Mycobacterium tuberculosis (2014), J. Biol. Chem., 289, 5228-5239 .
[Pedre 2016] Pedre, B.; van Bergen, L.A.; Pallo, A.; Rosado, L.A.; Dufe, V.T.; Molle, I.V.; Wahni, K.; Erdogan, H.; Alonso, M.; Proft, F.D.; Messens, J. The active site architecture in peroxiredoxins a case study on Mycobacterium tuberculosis AhpE (2016), Chem. Commun. (Camb.), 52, 10293-10296 .
[Kumar 2016] Kumar, A.; Balakrishna, A.M.; Nartey, W.; Manimekalai, M.SS.; Gruber, G. Redox chemistry of Mycobacterium tuberculosis alkylhydroperoxide reductase E (AhpE) Structural and mechanistic insight into a mycoredoxin-1 independent reductive pathway of AhpE via mycothiol (2016), Free Radic. Biol. Med., 97, 588-601 .
[de Oliveira 2021] de Oliveira, M.; Tairum, C.; Netto, L.; de Oliveira, A.; Aleixo-Silva, R.; Cabrera, V.; Breyer, C.; dos Santos, M. Relevance of peroxiredoxins in pathogenic microorganisms (2021), Appl. Microbiol. Biotechnol., 105, 5701-5717 .
[Semelak 2020] Semelak, J.A.; Battistini, F.; Radi, R.; Trujillo, M.; Zeida, A.; Estrin, D.A. Multiscale modeling of thiol overoxidation in peroxiredoxins by hydrogen peroxide (2020), J. Chem. Inf. Model., 60, 843-853 .